MNXR105890: Y+LAT2 Utilized transport

Reaction: L-threonine [side 1] + Na(+) [side 1] + L-ornithine [side 2] = L-threonine [side 2] + Na(+) [side 2] + L-ornithine [side 1]
Mass and charge balanced. Transport between compartments.
Compounds:
- L-threonine (MNXM142; chebi:57926), C4H9NO3, charge 0, SMILES C[C@@H](O)[C@H]([NH3+])C(=O)[O-]
- Na(+) (MNXM27; chebi:29101), Na, charge 1, SMILES [Na+]
- L-ornithine (MNXM741175; chebi:46911), C5H13N2O2, charge 1, SMILES [NH3+]CCC[C@H]([NH3+])C(=O)[O-]

The same reaction in each source database:
- BiGG r1979 (Y+LAT2 Utilized transport): Sodium [cytosol] + L-Threonine [cytosol] + Ornithine [extracellular] = Ornithine [cytosol] + Sodium [extracellular] + L-Threonine [extracellular]
- VMH r1979: Sodium [extracellular] + Ornithine [cytosol] + L-threonine [extracellular] => Sodium [cytosol] + L-threonine [cytosol] + Ornithine [extracellular]
